lpar3, lysophosphatidic acid receptor 3 (Danio rerio)

Lipid-related gene in the LIPID MAPS Proteome Database (LMP012341). Gene ID 102216338. UniProt K9M3I1.

Similarity: Belongs to the G-protein coupled receptor 1 family.
GO function: lysophosphatidic acid receptor activity (IDA)
GO process: cilium assembly (IMP); determination of heart left/right asymmetry (IMP); determination of left/right symmetry (IMP); erythrocyte differentiation (IMP); regulation of calcium-mediated signaling (IMP)
GO component: integral component of membrane (IEA)
Domains: GPCR, rhodopsin-like, 7TM; G protein-coupled receptor, rhodopsin-like; Lysophosphatidic acid receptor; Lysophosphatidic acid receptor EDG-7